A lipid-related gene of Danio rerio (LIPID MAPS Proteome Database).

Similarity: Belongs to the nuclear hormone receptor family.
Similarity: Contains nuclear receptor DNA-binding domain.
GO function: sequence-specific DNA binding (IEA); sequence-specific DNA binding transcription factor activity (IEA); steroid hormone receptor activity (IEA); zinc ion binding (IEA)
GO process: transcription, DNA-templated (IEA)
GO component: nucleus (IEA)
Domains: Nuclear hormone receptor, ligand-binding; Nuclear hormone receptor, ligand-binding, core; Steroid hormone receptor; Zinc finger, NHR/GATA-type; Zinc finger, nuclear hormone receptor-type

Name of this entry: nr2e1, nuclear receptor subfamily 2, group E, member 1 (Danio rerio).